EC 3.4.21.26: prolyl oligopeptidase (BRENDA) (part 8 of 10)

Larrinaga, G.; Perez, I.; Blanco, L.; Lopez, J.I.; Andres, L.; Etxezarraga, C.; Santaolalla, F.; Zabala, A.; Varona, A.; Irazusta, J. Increased prolyl endopeptidase activity in human neoplasia (2010), Regul. Pept., 163, 102-106.
Organisms: Homo sapiens
Activators (+): increase of cytosolic enzyme activity in clear cell renal cell carcinoma, urothelial carcinoma of the renal pelvis and head and neck squamous cell carcinoma, increase of cytosolic and membrane-bound enzyme activity in colorectal adenomatous polyps
Specific activity: 0.000000452 µmol/min/mg (testicular seminoma, membrane-bound enzyme); 0.000000465 µmol/min/mg (healthy kidney, membrane-bound enzyme); 0.000000507 µmol/min/mg (clear cell renal cell carinoma, membrane-bound enzyme); 0.000000567 µmol/min/mg (healthy renal pelvis, membrane-bound enzyme); 0.000000613 µmol/min/mg (healthy thyroid, membrane-bound enzyme); 0.000000634 µmol/min/mg (healthy kidney, membrane-bound enzyme); 0.000000696 µmol/min/mg (healty testis, membrane-bound enzyme); 0.000000737 µmol/min/mg (healthy colorectum, membrane-bound enzyme); 0.000000748 µmol/min/mg (chromophobe renal cell carcinoma, membrane-bound enzyme); 0.000000997 µmol/min/mg (colorectal adenocarcinoma, membrane-bound enzyme); 0.000001077 µmol/min/mg (urothelial carcinoma of the renal pelvis, membrane-bound enzyme); 0.000001182 µmol/min/mg (healthy thyroid, cytosolic enzyme); 0.000001236 µmol/min/mg (head and neck squamous cell carcinoma, membrane-bound enzyme); 0.000001323 µmol/min/mg (squamous cell, membrane-bound enzyme); 0.00000159 µmol/min/mg (healty testis, cytosolic enzyme); 0.000001694 µmol/min/mg (papillary thyroid carcinoma, membrane-bound enzyme); 0.000002733 µmol/min/mg (healthy kidney, cytosolic enzyme); 0.000002735 µmol/min/mg (colorectal adenomatous poly, membrane-bound enzyme); 0.000002849 µmol/min/mg (testicular seminoma, cytosolic enzyme); 0.000003163 µmol/min/mg (healthy renal pelvis, cytosolic enzyme); 0.000003179 µmol/min/mg (chromophobe renal cell carcinoma, cytosolic enzyme); 0.000003542 µmol/min/mg (healthy kidney, cytosolic enzyme); 0.000003679 µmol/min/mg (clear cell renal cell carinoma, cytosolic enzyme); 0.000004097 µmol/min/mg (papillary thyroid carcinoma, cytosolic enzyme); 0.000006846 µmol/min/mg (squamous cell, cytosolic enzyme); 0.000007659 µmol/min/mg (urothelial carcinoma of the renal pelvis, cytosolic enzyme); 0.000009287 µmol/min/mg (healthy colorectum, cytosolic enzyme); 0.00001134 µmol/min/mg (head and neck squamous cell carcinoma, cytosolic enzyme); 0.00001173 µmol/min/mg (colorectal adenocarcinoma, cytosolic enzyme); 0.00002357 µmol/min/mg (colorectal adenomatous poly, cytosolic enzyme)
Function: malfunction (involvement of enzyme in mechanisms of neoplastic processes suggested)
Localisation: cytosol; membrane (membrane-bound)
Source tissue: chromophobe renal cell carcinoma cell; clear cell adenocarcinoma cell (kidney); colon; colonic adenocarcinoma cell (colon and rectum); colonic adenoma cell (colon and rectum); kidney; larynx; papillary thyroid cancer cell (thyroid); rectum; seminoma cell (testis); squamous cell carcinoma cell (oral cavity and larynx); testis; thyroid gland; urothelial carcinoma cell (of the renal pelvis)
Names used: prolyl endopeptidase

Braber, S.; Koelink, P.J.; Henricks, P.A.; Jackson, P.L.; Nijkamp, F.P.; Garssen, J.; Kraneveld, A.D.; Blalock, J.E.; Folkerts, G. Cigarette smoke-induced lung emphysema in mice is associated with prolyl endopeptidase, an enzyme involved in collagen breakdown (2011), Am. J. Physiol. Lung Cell Mol. Physiol., 300, L255-L265.
Organisms: Mus musculus
Natural substrates and products: Collagen + H2O -> ?
Substrates and products: Gly-L-Pro-7-amido-4-methylcoumarin + H2O -> Gly-L-Pro + 7-amino-4-methylcoumarin
Function: metabolism (prolyl endopeptidase is involved in collagen breakdown); physiological function (cigarette smoke-induced lung emphysema in mice is associated with prolyl endopeptidase)
Expression: up-regulated (prolyl endopeptidas activity is 2fold elevated in the lungs of cigarette smoke-exposed mice)
Source tissue: lung (highly expressed in lung tissue of cigarette smoke-exposed mice); macrophage; neutrophil
Names used: prolyl endopeptidase

Darkoh, C.; El-Bouhssini, M.; Baum, M.; Clack, B. Characterization of a prolyl endoprotease from Eurygaster integriceps Puton (Sunn pest) infested wheat (2010), Arch. Insect Biochem. Physiol., 74, 163-178.
Organisms: Eurygaster integriceps
Protein: sunn pest
Natural substrates and products: gluten + H2O -> ?
Substrates and products: benzyloxycarbonyl-Gly-L-Pro-4-nitroanilide + H2O -> benzyloxycarbonyl-Gly-L-Pro + 4-nitroaniline
Inhibitors (-): phenylmethylsulfonyl fluoride
KM: 0.06528 mM for benzyloxycarbonyl-Gly-L-Pro-4-nitroanilide (in 25 mM ethanolamine, pH 8.5, at 20°C)
Specific activity: crude extract and purified enzyme with gluten as substrate show specific activities of 1.0 and 4.5 units/mg protein, respectively, at pH 8.5 and 20°C (one unit is defined as change in gel height of 1 mm/h)
Subunits: x * 97000, SDS-PAGE
Molecular weight: 97000 Da (x * 97000, SDS-PAGE)
pH optimum: 8-10 (between 20°C and 35°C, above pH 10, the activity declines sharply)
Temperature optimum: 24-34 °C
Thermal stability: 38-50 °C (approximately, 50% of the enzyme activity is retained at 38°C during the 20 min period of the assay. The enzyme also retains about 30% of its activity at 40°C but loses its activity entirely at 50°C)
Purification: Q-Sepharose column chromatography, Cu2+ Sepharose column chromatography, and Sephacryl S-100 gel filtration
Names used: glutenase; prolyl endoprotease

Peltonen, I.; Maennistoe, P.T. Effects of diverse psychopharmacological substances on the activity of brain prolyl oligopeptidase (2011), Basic Clin. Pharmacol. Toxicol., 108, 46-54.
Organisms: Rattus norvegicus
Substrates and products: N-succinyl-glycyl-prolyl-7-amido-4-methylcoumarin + H2O -> N-succinyl-glycyl-prolyl + 7-amino-4-methylcoumarin
Inhibitors (-): buspirone (25% inhibition at 0.01 mM); chlorpromazine (55% inhibition at 0.01 mM); citalopram (27% inhibition at 0.01 mM); clozapine (40% inhibition at 0.01 mM); desipramine (20% inhibition at 0.01 mM); duloxetine (21% inhibition at 0.01 mM); escitalopram (39% inhibition at 0.01 mM); flupenthixol (56% inhibition at 0.01 mM); imipramine (29% inhibition at 0.01 mM); ketanserin (mixed type inhibitor, 49% inhibition at 0.01 mM); lamotrigine (22% inhibition at 0.01 mM); levomepromazine (32% inhibition at 0.01 mM); mianserin (15% inhibition at 0.01 mM); not inhibited by carbamazepine, bupropion, diazepam, fluoxetine, haloperidol, lithium, maprotiline, mirtazapine, moclobemide, pargyline, pinoline, scopolamine, selegiline, sulpiride, venlafaxine, and valpraote at 0.01 mM concentration; pimozide (11% inhibition at 0.01 mM); prazosin (91% inhibition at 0.01 mM); prochlorperazine (77% inhibition at 0.01 mM); promazine (64% inhibition at 0.01 mM); reboxetine (13% inhibition at 0.01 mM); reserpine (18% inhibition at 0.01 mM); risperidone (56% inhibition at 0.01 mM); ritanserin (33% inhibition at 0.01 mM); thioridazine (non-competitive inhibitor, 91% inhibition at 0.01 mM); Valproate (competitive inhibitor, 56% inhibition at 0.5 mM)
Source tissue: brain
Names used: POP

Sakaguchi, M.; Matsuda, T.; Matsumura, E.; Yoshimoto, T.; Takaoka, M. Prolyl oligopeptidase participates in cell cycle progression in a human neuroblastoma cell line (2011), Biochem. Biophys. Res. Commun., 409, 693-698.
Organisms: Homo sapiens
Substrates and products: N-succinyl-glycyl-prolyl-7-amido-4-methylcoumarin + H2O -> N-succinyl-glycyl-prolyl + 7-amino-4-methylcoumarin
Inhibitors (-): 3-({4-[2-(E)-styrylphenoxy]butanoyl}-L-4-hydroxyprolyl)-thiazolidine (SUAM-14746, selective prolyl oligopeptidase inhibitor); benzyloxycarbonyl-thioprolyl-thioprolinal (specific inhibitor of prolyl oligopeptidase)
Function: malfunction (inhibition or knockdown of prolyl oligopeptidase leads to suppression of NB-1 cell growth, and the effect is accompanied by G0/G1 arrest); physiological function (prolyl oligopeptidase participates in cell cycle progression in human NB-1 neuroblastoma cells)
Source tissue: NB-1 cell
Cloning: expressed in Escherichia coli BL21-AI cells
Purification: glutathione Sepharose column chromatography and Mono Q 5/50 GL column chromatography
Names used: POP; post-proline cleaving enzyme

Myoehaenen, T.T.; Tenorio-Laranga, J.; Jokinen, B.; Vazquez-Sanchez, R.; Moreno-Baylach, M.J.; Garcia-Horsman, J.A.; Maennistoe, P.T. Prolyl oligopeptidase induces angiogenesis both in vitro and in vivo in a novel regulatory manner (2011), Br. J. Pharmacol., 163, 1666-1678.
Organisms: Homo sapiens, Rattus norvegicus
Natural substrates and products: thymosin beta4 + H2O -> acetyl-N-L-Ser-L-Asp-L-Lys-L-Pro + ? [Homo sapiens]
Substrates and products: the recombinant prolyl oligopeptidase is not able to cleave whole 43-mer thymosin beta4, while it is effective at hydrolyzing somatostatin-28 (1-12) [Rattus norvegicus]; N-succinyl-glycyl-prolyl-7-amido-4-methylcoumarin + H2O -> N-succinyl-glycyl-prolyl + 7-amino-4-methylcoumarin [Homo sapiens]; somatostatin-28 (1-12) + H2O -> ? [Rattus norvegicus]; thymosin beta4 + H2O -> acetyl-N-Ser-Asp-Lys-Pro + ? (prolyl oligopeptidase is a second-step enzyme in the release of acetyl-N-Ser-Asp-Lys-Pro from thymosin beta4 and has autoregulatory effect in the first step) [Rattus norvegicus]
Inhibitors (-): 4-phenyl-butanoyl-L-prolyl-2(S)-cyanopyrrolidine (KYP-2047) [Homo sapiens]; 4-phenyl-butanoyl-L-prolyl-2(S)-cyanopyrrolidine (KYP-204, 0.1 mM and 0.5 mM concentrations significantly inhibit enzyme activity in tissue homogenate) [Rattus norvegicus]
Function: metabolism (prolyl oligopeptidase is a second-step enzyme in the release of acetyl-N-L-Ser-L-Asp-L-Lys-L-Pro from thymosin beta4, and it has autoregulatory effect in the first step) [Homo sapiens]; physiological function (prolyl oligopeptidase has a pro-angiogenic role via the release of acetyl-N-Ser-Asp-Lys-Pro from its precursor thymosin beta4) [Rattus norvegicus]; physiological function (prolyl oligopeptidase with thymosin beta4 significantly induces angiogenesis of human umbilical vein endothelial cells. Prolyl oligopeptidase has a pro-angiogenic role via the release of acetyl-N-L-Ser-L-Asp-L-Lys-L-Pro from its precursor thymosin beta4) [Homo sapiens]
Source tissue: kidney [Rattus norvegicus]; umbilical vein endothelial cell [Homo sapiens]
Names used: POP [Homo sapiens, Rattus norvegicus]

Hannula, M.J.; Maennistoe, P.T.; Myoehaenen, T.T. Sequential expression, activity and nuclear localization of prolyl oligopeptidase protein in the developing rat brain (2011), Dev. Neurosci., 33, 38-47.
Organisms: Rattus norvegicus
Substrates and products: succinyl-Gly-L-Pro-7-amido-4-methylcoumarin + H2O -> succinyl-Gly-L-Pro + 7-amino-4-methylcoumarin
Expression: up-regulated (enzymatic activity of POP is highest on embryonic day 18 while the protein amounts reach their peak at birth)
Localisation: cytosol (the enzyme is transferred to the cytosol already before parturition); nucleus (the enzyme is located in the nucleus only early in the brain development)
Source tissue: brain
Subunits: x * 80000, full-length protein, SDS-PAGE
Molecular weight: 80000 Da (x * 80000, full-length protein, SDS-PAGE)
Names used: POP

Luo, H.; Hallen-Adams, H.E.; Scott-Craig, J.S.; Walton, J.D. Colocalization of amanitin and a candidate toxin-processing prolyl oligopeptidase in Amanita basidiocarps (2010), Eukaryot. Cell, 9, 1891-1900.
Organisms: Amanita bisporigera
Protein: POPA (E2JFG1), POPB (E2JFG2) (POPA (E2JFG1): isoform POPA; POPB (E2JFG2): isoform POPB)
Substrates and products: Gly-L-Pro-4-nitroanilide + H2O -> Gly-L-Pro + 4-nitroaniline
Source tissue: hymenium; hymenium (amanitin and isoform POPB are both present in certain hymenial cells)
Cloning: expressed in Escherichia coli BL21(DE3) cells
Names used: POPA (isoform); POPB (isoform)

Huang, C.H.; Suen, C.S.; Lin, C.T.; Chien, C.H.; Lee, H.Y.; Chung, K.M.; Tsai, T.Y.; Jiaang, W.T.; Hwang, M.J.; Chen, X. Cleavage-site specificity of prolyl endopeptidase FAP investigated with a full-length protein substrate (2011), J. Biochem., 149, 685-692.
Organisms: Homo sapiens
Natural substrates and products: alpa2-antiplasmin + H2O -> ? (not a robust substrate in vitro, the enzyme cleaves after Pro12 in the T9S10G11P12-N13 Q14E15Q16E17 sequence)
Substrates and products: fibroblast activation protein prefers uncharged residues, including small or bulky hydrophobic amino acids, but not charged amino acids, especially acidic residue at P1, P3 and P4 sites. Fibroblast activation protein cannot cleave interleukins; SPRY2 + H2O -> ? (not an in vivo substrate of fibroblast activation protein)
Inhibitors (-): (2S)-1-({(2S,4S)-4-[2-(1,3-Dihydro-2H-isoindol-2-yl)-2-oxo- ethyl]-5-oxopyrrolidin-2-yl}carbonyl)-4,4-difluoropyrrolidine-2- carbonitrile (potent and selective inhibitor of FAP, 0.01 mM used in assay conditions)
Cloning: expressed in Hi5 insect cells
Purification: ammonium sulfate precipitation and Ni-Sepharose resin column chromatography
Names used: FAP; fibroblast activation protein; prolyl endopeptidase

Matsubara, S.; Takahashi, T.; Kimura, A.P. Localization and subcellular distribution of prolyl oligopeptidase in the mouse placenta (2011), J. Mol. Histol., 42, 251-264.
Organisms: Mus musculus
Expression: up-regulated (prolyl oligopeptidase mRNA is strongly expressed in the spongiotrophoblast and labyrinth at E10.5 and E11.5 but thereafter only in the spongiotrophoblast)
Localisation: cytoplasm (the cytoplasmic enzyme exhibits higher enzymatic activity than the membrane-associated type); membrane
Source tissue: canal-associated trophoblast giant cell; labyrinthine zone; parietal trophoblast giant cell; placenta; sinusoidal trophoblast giant cell; spongiotrophoblast
Names used: POP; post proline cleaving enzyme

Klimaviciusa, L.; Jain, R.K.; Jaako, K.; Van Elzen, R.; Gerard, M.; van Der Veken, P.; Lambeir, A.M.; Zharkovsky, A. In situ prolyl oligopeptidase activity assay in neural cell cultures (2012), J. Neurosci. Methods, 204, 104-110.
Organisms: Homo sapiens, Rattus norvegicus
Substrates and products: (S)-benzyl 2-(2-(4-hydroxynaphthalen-1-ylcarbamoyl)pyrrolidin-1-yl)-2-oxoethylcarbamate + H2O -> ? (specific substrate, UAMC-00682) [Homo sapiens, Rattus norvegicus]; Gly-L-Pro-4-nitroanilide + H2O -> Gly-L-Pro + 4-nitroaniline [Homo sapiens, Rattus norvegicus]
Inhibitors (-): (S)-1-((S)-1-(4-phenylbutanoyl)-pyrrolidine-2-carbonyl)pyrrolidine-2-carbonitrile (KYP-2047, most potent inhibitor) [Homo sapiens, Rattus norvegicus]; Boc-Asn-Phe-Pro-aldehyde [Homo sapiens, Rattus norvegicus]; Z-Pro-Pro-aldehyde-dimethylacetal [Homo sapiens, Rattus norvegicus]
IC50: 0.00000029 mM for (S)-1-((S)-1-(4-phenylbutanoyl)-pyrrolidine-2-carbonyl)pyrrolidine-2-carbonitrile (cell free assay, pH and temperature not specified in the publication) [Rattus norvegicus]; 0.00001 mM for (S)-1-((S)-1-(4-phenylbutanoyl)-pyrrolidine-2-carbonyl)pyrrolidine-2-carbonitrile (in situ assay, pH and temperature not specified in the publication) [Homo sapiens]; 0.000733 mM for Z-Pro-Pro-aldehyde-dimethylacetal (cell free assay, pH and temperature not specified in the publication) [Rattus norvegicus]; 0.00204 mM for Boc-Asn-Phe-Pro-aldehyde (cell free assay, pH and temperature not specified in the publication) [Rattus norvegicus]; 0.00294 mM for Boc-Asn-Phe-Pro-aldehyde (in situ assay, pH and temperature not specified in the publication) [Homo sapiens]; 0.005111 mM for Z-Pro-Pro-aldehyde-dimethylacetal (in situ assay, pH and temperature not specified in the publication) [Homo sapiens]
Localisation: cytosol [Homo sapiens, Rattus norvegicus]
Source tissue: cerebral cortical neuron [Rattus norvegicus]; SH-SY5Y cell [Homo sapiens]
Subunits: x * 80000, SDS-PAGE [Homo sapiens, Rattus norvegicus]
Molecular weight: 80000 Da (x * 80000, SDS-PAGE) [Homo sapiens, Rattus norvegicus]
Names used: PREP [Homo sapiens, Rattus norvegicus]

Moreno-Baylach, M.J.; Puttonen, K.A.; Tenorio-Laranga, J.; Venaelaeinen, J.I.; Storvik, M.; Forsberg, M.M.; Garcia-Horsman, J.A. Prolyl endopeptidase is involved in cellular signalling in human neuroblastoma SH-SY5Y cells (2011), Neurosignals, 19, 97-109.
Organisms: Homo sapiens
Substrates and products: N-succinyl-Gly-L-Pro-7-amido-4-methylcoumarin + H2O -> N-succinyl-Gly-L-Pro + 7-amino-4-methylcoumarin
Inhibitors (-): JTP-4819 (i.e. (S)-2-[[(S)-2-(hydroxyacetyl)-1-pyrrolidinyl]carbonyl]-N(phenylmethyl)-1-pyrrolidinecarboxamide); KYP-2047 (i.e. 4-phenylbutanoyl-L-prolyl-2(S)cyanopyrrolidine); Z-Pro-prolinal
Expression: down-regulated (cytoplasmic PREP activity decreases slowly and steadily from DIV 0 throughout the growth curve until reaching confluence (between DIV 10 and 15)); up-regulated (PREP activity inside the nucleus increases 3fold at DIV 1 compared with its initial levels, PREP nuclearactivity decline dramatically until the cells reach confluence (right after DIV 10))
Localisation: cytoplasm (enzyme activity is located only in the cytoplasm during maturation and ageing); nucleus (enzyme activity is located within the nuclei of pre-neurons)
Source tissue: SH-SY5Y cell
Names used: PEP; POP; PREP

Harris, M.N.; Madura, J.D.; Ming, L.J.; Harwood, V.J. Kinetic and mechanistic studies of prolyl oligopeptidase from the hyperthermophile Pyrococcus furiosus (2001), J. Biol. Chem., 276, 19310-19317.
Organisms: Pyrococcus furiosus
Substrates and products: Ala-Pro-4-nitroanilide + H2O -> Ala-Pro + 4-nitroaniline; Arg-Pro-4-nitroanilide + H2O -> Arg-Pro + 4-nitroaniline; Asp-Pro-4-nitroanilide + H2O -> Asp-Pro + 4-nitroaniline; benzyloxycarbonyl-Ala-Ala-4-nitroanilide + H2O -> benzyloxycarbonyl-Ala-Ala + 4-nitroaniline; benzyloxycarbonyl-Ala-Pro-4-nitroanilide + H2O -> benzyloxycarbonyl-Ala-Pro + 4-nitroaniline; Gly-Pro-4-nitroanilide + H2O -> Gly-Pro + 4-nitroaniline
Metals and ions: NaBr (activates. There are five non-productive binding sites for Cl-, and two for F- and Br-, suggesting that Cl- must bind differently from F- and Br-); NaCl (activates. There are five non-productive binding sites for Cl-, and two for F- and Br-, suggesting that Cl- must bind differently from F- and Br-); NaF (activates. There are five non-productive binding sites for Cl-, and two for F- and Br-, suggesting that Cl- must bind differently from F- and Br-)
Inhibitors (-): 4-(2-aminoethyl)-benzenesulfonyl fluoride
Ki: 5 mM for 4-(2-aminoethyl)-benzenesulfonyl fluoride (pH 7.5, 85°C)
KM: kinetic and mechanistic studies; 0.0194 mM for Ala-Pro-4-nitroanilide (pH 7.5, 85°C); 0.0207 mM for Gly-Pro-4-nitroanilide (pH 7.5, 85°C); 0.0229 mM for Arg-Pro-4-nitroanilide (pH 7.5, 85°C); 0.04 mM for Asp-Pro-4-nitroanilide (pH 7.5, 85°C); 0.043 mM for benzyloxycarbonyl-Ala-Ala-4-nitroanilide (pH 7.5, 85°C); 0.0437 mM for benzyloxycarbonyl-Ala-Pro-4-nitroanilide (pH 7.5, 85°C); 0.16 mM for Arg-Pro-4-nitroanilide (pH 7.5, 85°C)
kcat: kinetic and mechanistic studies; 0.03 s-1 for Arg-Pro-4-nitroanilide (pH 7.5, 85°C); 0.06 s-1 for Gly-Pro-4-nitroanilide (pH 7.5, 85°C); 0.073 s-1 for Asp-Pro-4-nitroanilide (pH 7.5, 85°C); 0.079 s-1 for Ala-Pro-4-nitroanilide (pH 7.5, 85°C); 2.5 s-1 for benzyloxycarbonyl-Ala-Ala-4-nitroanilide (pH 7.5, 85°C); 16.9 s-1 for Arg-Pro-4-nitroanilide (pH 7.5, 85°C); 17.9 s-1 for benzyloxycarbonyl-Ala-Pro-4-nitroanilide (pH 7.5, 85°C)
kcat/KM: kinetic and mechanistic studies; 1.31 mM-1 s-1 for Arg-Pro-4-nitroanilide (pH 7.5, 85°C); 1.82 mM-1 s-1 for Asp-Pro-4-nitroanilide (pH 7.5, 85°C); 2.9 mM-1 s-1 for Gly-Pro-4-nitroanilide (pH 7.5, 85°C); 4.08 mM-1 s-1 for Ala-Pro-4-nitroanilide (pH 7.5, 85°C); 57.6 mM-1 s-1 for benzyloxycarbonyl-Ala-Ala-4-nitroanilide (pH 7.5, 85°C); 106 mM-1 s-1 for Arg-Pro-4-nitroanilide (pH 7.5, 85°C); 410 mM-1 s-1 for benzyloxycarbonyl-Ala-Pro-4-nitroanilide (pH 7.5, 85°C)
Function: physiological function (the enzyme is implicated in neuropeptide processing)
pH optimum: 7.5 (assay at)
pH range: doubly sigmoidal pH-activity profiles
Temperature optimum: 85 °C (assay at)

Alvarez-Sieiro, P.; Martin, M.C.; Redruello, B.; Del Rio, B.; Ladero, V.; Palanski, B.A.; Khosla, C.; Fernandez, M.; Alvarez, M.A. Generation of food-grade recombinant Lactobacillus casei delivering Myxococcus xanthus prolyl endopeptidase (2014), Appl. Microbiol. Biotechnol., 98, 6689-6700.
Organisms: Myxococcus xanthus
Substrates and products: alpha2-gliadin 33-mer + H2O -> ? (the enzyme is able to break down 63% of the 33-mer after 8 h of incubation and it is almost completely degraded after 12 h); succinyl-D-Ala-Pro-4-nitroanilide + H2O -> benzyloxycarbonyl-D-Ala-Pro + 4-nitroaniline
Subunits: x * 76800, estimated from SDS-PAGE
Molecular weight: 76800 Da (x * 76800, estimated from SDS-PAGE)
pH optimum: 7
Cloning: expressed in Lactobacillus casei srain BL23
Names used: PEP; prolyl endopeptidase

Szeltner, Z.; Juhasz, T.; Szamosi, I.; Rea, D.; Fueloep, V.; Modos, K.; Juliano, L.; Polgar, L. The loops facing the active site of prolyl oligopeptidase are crucial components in substrate gating and specificity (2013), Biochim. Biophys. Acta, 1834, 98-111.
Organisms: Homo sapiens
Substrates and products: 2-aminobenzoyl-Glu-Gly-L-Phe-Gly-L-Pro-L-Phe-Gly-L-4-nitrophenylalanine-L-Ala + H2O -> 2-aminobenzoyl-Glu-Gly-L-Phe-Gly-L-Pro + L-Phe-Gly-L-4-nitrophenylalanine-L-Ala; 2-aminobenzoyl-Gly-L-Phe-Gly-L-Pro-L-Phe-Gly-L-4-nitrophenylalanine-L-Ala + H2O -> 2-aminobenzoyl-Gly-L-Phe-Gly-L-Pro + L-Phe-Gly-L-4-nitrophenylalanine-L-Ala; 2-aminobenzoyl-Gly-L-Phe-L-Arg-L-Pro-L-4-nitrophenylalanine-L-Arg-L-Ala + H2O -> 2-aminobenzoyl-Gly-L-Phe-L-Arg-L-Pro + L-4-nitrophenylalanine-L-Arg-L-Ala; 2-aminobenzoyl-L-Ser-L-Pro-L-4-nitrophenylalanine-L-Ala + H2O -> 2-aminobenzoyl-L-Ser-L-Pro + 4-nitrophenylalanine-L-Ala; Abz-Gly-L-Phe-L-Arg-L-Pro-L-Phe(NO2)-L-Arg-L-Ala + H2O -> Abz-Gly-L-Phe-L-Arg-L-Pro + L-Phe(NO2)-L-Arg-L-Ala; Abz-Gly-L-Phe-L-Ser-L-Pro-L-Phe-L-Arg-L-Ser-L-Ser-L-Arg-L-Ile-Gly-L-Glu-L-Ile-L-Lys-L-Glu-L-Glu-L-Gln-N-(2,4-dinitrophenyl)-ethylenediamine + H2O -> Abz-Gly-L-Phe-L-Ser-L-Pro + L-Phe-L-Arg-L-Ser-L-Ser-L-Arg-L-Ile-Gly-L-Glu-L-Ile-L-Lys-L-Glu-L-Glu-L-Gln-N-(2,4-dinitrophenyl)-ethylenediamine; Z-Gly-Pro-2-naphthylamide + H2O -> Z-Gly-Pro + 2-naphthylamine
Inhibitors (-): KYP-2047 (i.e. 4-phenylbutanoyl-l-prolyl-2(S)-cyanopyrrolidine, highly potent covalent reversible competitive inhibitor)
IC50: 0.00000015 mM for KYP-2047 (wild type enzyme, at pH 8.0 and 25°C)
KM: 0.00081 mM for Abz-Gly-L-Phe-L-Arg-L-Pro-L-Phe(NO2)-L-Arg-L-Ala (wild type enzyme, at pH 8.0 and 25°C); 0.00921 mM for Abz-Gly-L-Phe-L-Arg-L-Pro-L-Phe(NO2)-L-Arg-L-Ala (mutant enzyme T202C/T590C, at pH 8.0 and 25°C)
kcat: 0.97 s-1 for Abz-Gly-L-Phe-L-Arg-L-Pro-L-Phe(NO2)-L-Arg-L-Ala (wild type enzyme, at pH 8.0 and 25°C); 1.31 s-1 for Abz-Gly-L-Phe-L-Arg-L-Pro-L-Phe(NO2)-L-Arg-L-Ala (mutant enzyme T202C/T590C, at pH 8.0 and 25°C)
Localisation: cytosol
Variants: T202C (the mutation increases the flexibility of loop A, enhancing the catalytic efficiency 2fold beyond that of the native enzyme); T202C/T590C (the mutant shows more than 10fold increased Km and increased kcat values towards Abz-Gly-L-Phe-L-Arg-L-Pro-L-Phe(NO2)-L-Arg-L-Ala at pH 8.0 compared to the wild type enzyme); T590C (variant displays an altered substrate preference profile, with reduced ligand binding capacity. The mutation in loop B increased the preference for shorter peptides, indicating a role in substrate gating)
pH optimum: 8
Cloning: expressed in Escherichia coli
Names used: PEP; POP; PREP

Kaszuba, K.; Rog, T.; Danne, R.; Canning, P.; Fueloep, V.; Juhasz, T.; Szeltner, Z.; St Pierre, J.F.; Garcia-Horsman, A.; Maennistoe, P.T.; Karttunen, M.; Hokkanen, J.; Bunker, A. Molecular dynamics, crystallography and mutagenesis studies on the substrate gating mechanism of prolyl oligopeptidase (2012), Biochimie, 94, 1398-1411.
Organisms: Sus scrofa
Protein: PREP (P23687)
Substrates and products: Z-Gly-Pro-2-naphthylamide + H2O -> Z-Gly-Pro + 2-naphthylamine
Inhibitors (-): 4-phenylbutanoyl-5(R)-tert-butyl-L-prolyl-2(S)-(hydroxyacetyl)pyrrolidine; 4-phenylbutanoyl-L-prolyl-2(S)-cyanopyrrolidine; benzylcarbamoyl-L-prolyl-2(S)-(hydroxyacetyl)pyrrolidine; cyclopent-2-ene-1,2-dicarboxylic acid 2-benzylamide 1-[2(S)-(hydroxyacetyl)-H-pyrrolidine]amide; Z-Pro-prolinal
Ki: 0.000000015 mM for 4-phenylbutanoyl-5(R)-tert-butyl-L-prolyl-2(S)-(hydroxyacetyl)pyrrolidine (at 25°C between pH 5.5 and 9.5); 0.00000002 mM for 4-phenylbutanoyl-L-prolyl-2(S)-cyanopyrrolidine (at 25°C between pH 5.5 and 9.5); 0.000000055 mM for benzylcarbamoyl-L-prolyl-2(S)-(hydroxyacetyl)pyrrolidine (at 25°C between pH 5.5 and 9.5); 0.00000015 mM for cyclopent-2-ene-1,2-dicarboxylic acid 2-benzylamide 1-[2(S)-(hydroxyacetyl)-H-pyrrolidine]amide (at 25°C between pH 5.5 and 9.5); 0.0000002 mM for Z-Pro-prolinal (at 25°C between pH 5.5 and 9.5)
IC50: 0.0000002 mM for 4-phenylbutanoyl-L-prolyl-2(S)-cyanopyrrolidine (at 25°C between pH 5.5 and 9.5); 0.00000026 mM for 4-phenylbutanoyl-5(R)-tert-butyl-L-prolyl-2(S)-(hydroxyacetyl)pyrrolidine (at 25°C between pH 5.5 and 9.5); 0.0000003 mM for cyclopent-2-ene-1,2-dicarboxylic acid 2-benzylamide 1-[2(S)-(hydroxyacetyl)-H-pyrrolidine]amide (at 25°C between pH 5.5 and 9.5); 0.0000004 mM for Z-Pro-prolinal (at 25°C between pH 5.5 and 9.5); 0.00000083 mM for benzylcarbamoyl-L-prolyl-2(S)-(hydroxyacetyl)pyrrolidine (at 25°C between pH 5.5 and 9.5)
pH optimum: 8
Names used: PREP

Rentzsch, A.; Kahlert, V.; Jahreis, G.; Schlott, B.; Schutkowski, M.; Malesevic, M.; Fischer, G. Identification of prolyl oligopeptidase as a cyclosporine-sensitive protease by screening of mouse liver extracts (2013), Biol. Chem., 394, 1057-1067.
Organisms: Homo sapiens
Substrates and products: 2-aminobenzoyl-EGPQGLLGA-3-nitrotyrosyl-NH2 + H2O -> ?; 4-((4-(dimethylamino)phenyl)azo)benzoyl-GPQGLLGA-L-glutamyl-gamma-(2-(1-sulfonyl-5-naphthyl)-aminoethylamide)-NH2 + H2O -> ?
Inhibitors (-): not inhibited by cyclosporine A
Purification: ethanol precipitation, Fractogel EMD SO3 chromatography, Blue Sepharose column chromatography, and HA Ultrogel chromatography
Names used: POP

Kallinen, A.; Todorov, B.; Kallionpaeae, R.; Baeck, S.; Sarparanta, M.; Raki, M.; Garcia-Horsman, J.A.; Bergstroem, K.A.; Wallen, E.A.; Maennistoe, P.T.; Airaksinen, A.J. Synthesis and biological evaluation of novel 123I-labeled 4-(4-iodophenyl)butanoyl-L-prolyl-(2S)-pyrrolidines for imaging prolyl oligopeptidase in vivo (2014), Eur. J. Med. Chem., 79, 436-445.
Organisms: Mus musculus
Inhibitors (-): 4-(4-iodophenyl)butanoyl-L-prolyl-pyrrolidine; 4-(4-[123I]iodophenyl)butanoyl-L-prolyl-2(S)-cyanopyrrolidine; KYP-2047 (i.e. 4-phenylbutanoyl-L-prolyl-(2S)-cyanopyrrolidine); SUAM-1221
Ki: 0.000000023 mM for KYP-2047 (pH and temperature not specified in the publication); 0.0000042 mM for 4-(4-[123I]iodophenyl)butanoyl-L-prolyl-2(S)-cyanopyrrolidine (pH and temperature not specified in the publication)
Names used: POP; PREP; prolyl endopeptidase

Jambunathan, K.; Watson, D.S.; Endsley, A.N.; Kodukula, K.; Galande, A.K. Comparative analysis of the substrate preferences of two post-proline cleaving endopeptidases, prolyl oligopeptidase and fibroblast activation protein alpha (2012), FEBS Lett., 586, 2507-2512.
Organisms: Homo sapiens
Substrates and products: GEPGPPGPA + H2O -> GEP + GPPGP + L-Ala; GFSPFRQED + H2O -> GFSP + FRQED; GTAGPNQEQE + H2O -> GTAGP + NQEQE; GTSGPNQEQE + H2O -> GTSGP + NQEQE; does not cleave GASGPAGPA; RPKPQQFFGLM + H2O -> L-Arg-L-Pro + L-Lys-L-Pro + QQFFGLM; Z-Gly-L-Pro-7-amido-4-methylcoumarin + H2O -> Z-Gly-L-Pro + 7-amino-4-methylcoumarin
Inhibitors (-): Z-prolyl-prolinal
Localisation: soluble
Subunits: x * 80000
Molecular weight: 80000 Da (x * 80000)
Names used: POP

Matsuda, T.; Sakaguchi, M.; Tanaka, S.; Yoshimoto, T.; Takaoka, M. Prolyl oligopeptidase is a glyceraldehyde-3-phosphate dehydrogenase-binding protein that regulates genotoxic stress-induced cell death (2013), Int. J. Biochem. Cell Biol., 45, 850-857.
Organisms: Homo sapiens
Inhibitors (-): SUAM-14746
Function: physiological function (prolyl oligopeptidase is a glyceraldehyde-3-phosphate dehydrogenase-binding protein that regulates genotoxic stress-induced cell death. Prolyl oligopeptidase mediates glyceraldehyde-3-phosphate dehydrogenase nuclear localization)
Localisation: cytoplasm
Source tissue: NB-1 cell
Cloning: expressed in Escherichia coli BL21-AI cells
Purification: gluthathione Sepharose column chromatography and Mono Q column chromatography
Names used: POP

Voeller, G.H.; Krawczyk, B.; Ensle, P.; Suessmuth, R.D. Involvement and unusual substrate specificity of a prolyl oligopeptidase in class III lanthipeptide maturation (2013), J. Am. Chem. Soc., 135, 7426-7429.
Organisms: Kribbella flavida
Names used: FlaP; POP

Duan, L.; Ying, G.; Danzer, B.; Perez, R.E.; Shariat-Madar, Z.; Levenson, V.V.; Maki, C.G. The prolyl peptidases PRCP/PREP regulate IRS-1 stability critical for rapamycin-induced feedback activation of PI3K and AKT (2014), J. Biol. Chem., 289, 21694-21705.
Organisms: Homo sapiens
Substrates and products: Z-Gly-Pro-7-amido-4-methylcoumarin + H2O -> ?
Function: malfunction (depletion/inhibition of prolylcarboxypeptidase (PRCP)/prolylendopeptidase (PREP) suppresses rapamycin-induced activation of PI3K/AKT with consequent additive/synergistic cytotoxicity); physiological function (PRCP and PREP regulate IRS-1 stability and PI3K/AKT activation in pancreatic cancer)
Source tissue: pancreatic cancer cell
Names used: PREP; prolylendopeptidase

Savolainen, M.H.; Yan, X.; Myoehaenen, T.T.; Huttunen, H.J. Prolyl oligopeptidase enhances alpha-synuclein dimerization via direct protein-protein interaction (2015), J. Biol. Chem., 290, 5117-5126.
Organisms: Sus scrofa
Natural substrates and products: alpha-synulein + H2O -> ? (the enzyme binds to alpha-synuclein and enhances its dimerization)
Substrates and products: succinyl-Gly-L-Pro-7-amido-4-methylcoumarin + H2O -> succinyl-Gly-L-Pro + 7-amino-4-methylcoumarin
Inhibitors (-): KYP-2047 (i.e. 4-phenylbutanoyl-l-prolyl-2(S)-cyanopyrrolidine)
Variants: S554A (enzymatically inactive mutant)
Cloning: expressed in Escherichia coli BL21(DE3) cells
Names used: PREP

Myoehaenen, T.T.; Pyykkoe, E.; Maennistoe, P.T.; Carpen, O. Distribution of prolyl oligopeptidase in human peripheral tissues and in ovarian and colorectal tumors (2012), J. Histochem. Cytochem., 60, 706-715.
Organisms: Homo sapiens
Function: physiological function (the enzyme is associated with secretory processes as well as in reproduction)
Expression: up-regulated (increased enzyme activities are found in tumor cells)
Source tissue: bone marrow; colorectal cancer cell; esophagus; kidney; liver (highest expression); lymph node; ovarian epithelial cancer cell; ovary (highest expression); pancreas; parathyroid gland; parotid gland; skeletal muscle; skin (highest expression); spleen; stomach; testis (highest expression); thyroid gland; urinary bladder; uterus
Names used: POP; PREP

Kang, C.; Yu, X.W.; Xu, Y. Purification and characterization of a prolyl endopeptidase isolated from Aspergillus oryzae (2014), J. Ind. Microbiol. Biotechnol., 41, 49-55.
Organisms: Aspergillus oryzae
Natural substrates and products: casein + H2O -> ?
Substrates and products: L-Ala-L-Ala-L-Pro-4-nitroanilide + H2O -> L-Ala-L-Ala-L-Pro + 4-nitroaniline; Z-Gly-L-Pro-4-nitroanilide + H2O -> Z-Gly-L-Pro + 4-nitroaniline; Z-L-Ala-L-Ala-L-Ala-L-Pro-4-nitroanilide + H2O -> Z-L-Ala-L-Ala-L-Ala-L-Pro + 4-nitroaniline
Metals and ions: Ca2+ (100% activity at 10 mM)
Inhibitors (-): Al3+ (65% residual activity at 10 mM); Aprotinin (89% residual activity at 1 mM); Cu2+ (12% residual activity at 1 mM); EDTA (37.3% residual activity at 10 mM); Fe2+ (55% residual activity at 10 mM); leupeptin (86% residual activity at 1 mM); Mg2+ (97% residual activity at 10 mM); Mn2+ (30% residual activity at 10 mM); phenylmethylsulfonyl fluoride (97% residual activity at 1 mM); Zn2+ (91% residual activity at 10 mM)
KM: 0.18 mM for L-Ala-L-Ala-L-Pro-4-nitroanilide (at pH 5.0 and 35°C); 0.26 mM for Z-Gly-L-Pro-4-nitroanilide (at pH 5.0 and 35°C); 0.37 mM for Z-L-Ala-L-Ala-L-Ala-L-Pro-4-nitroanilide (at pH 5.0 and 35°C)
kcat: 75 s-1 for Z-L-Ala-L-Ala-L-Ala-L-Pro-4-nitroanilide (at pH 5.0 and 35°C); 107.4 s-1 for L-Ala-L-Ala-L-Pro-4-nitroanilide (at pH 5.0 and 35°C); 240 s-1 for Z-Gly-L-Pro-4-nitroanilide (at pH 5.0 and 35°C)
kcat/KM: 24 mM-1 s-1 for Z-Gly-L-Pro-4-nitroanilide (at pH 5.0 and 35°C); 202.7 mM-1 s-1 for Z-L-Ala-L-Ala-L-Ala-L-Pro-4-nitroanilide (at pH 5.0 and 35°C); 596.7 mM-1 s-1 for L-Ala-L-Ala-L-Pro-4-nitroanilide (at pH 5.0 and 35°C)
Specific activity: 50 µmol/min/mg (crude extract, at pH 5.0 and 35°C); 3650 µmol/min/mg (after 73fold purification, at pH 5.0 and 35°C)
Subunits: x * 60000, SDS-PAGE
Molecular weight: 60000 Da (x * 60000, SDS-PAGE)
pH optimum: 4
Temperature optimum: 30 °C
pH stability: 3-5 (more than 70% of the initial activity remains after incubation of the enzyme for 30 min at 35°C between pH 3.0 and 5.0)
Thermal stability: 55 °C (the residual activity after 30 min incubation at 55°C is higher than 80%)
Purification: ammonium sulfate precipitation, HiTrap DEAE column chromatography, and HiTrap Q column chromatography
Names used: POP